Pathway figure: IGF-1R inhibition sensitizes breast cancer cells to ATM-related kinase (ATR) inhibitor and cisplatin
Paper: IGF-1R inhibition sensitizes breast cancer cells to ATM-related kinase (ATR) inhibitor and cisplatin. Ciara H. O'Flanagan, et al. Oncotarget. 2016 Aug 30;7(35):56826-56841. PMC5302955, Figure 6
Possible Homo sapiens genes, matched automatically to the figure's text: IGF1R, ATR, IRS1, PDK1

Caption: (Left) IGF-1 binding to IGF-1R leads to phosphorylation and activation of the IGF-1R and recruitment of IRS-1 for the activation of the PI3-K pathway. Following activation of PI3-K, AKT becomes phosphorylated on two key residues by PDK1 and TORC2. This allows for AKT to engage in pro-survival signalling. When the IGF-1R-PI3-K-AKT pathway is active, cells are protected from the cytotoxic effects of chemotherapies and can activate DDR and anti-apoptotic pathways to prevent cell death. (Right) In the presence of IGF-1R TKIs OSI-906 or BMS-754807, activation of the IGF-1R and PI3-K pathway are inhibited and DNA damage is induced in the nucleus (γH2AX). In response to γH2AX, ATR and other components of the DDR response are activated to repair DNA. However in the presence of VE-821, ATR cannot repair the damaged DNA and cell death occurs.
